A drug

Properties
  Formula: C12H14N2
  Exact mass: 186.1157
  Mol weight: 186.25

Efficacy
  Analgesic (veterinary), Sedative-hypnotic (veterinary), alpha2-Adrenergic receptor agonist

Targets
  ADRA2

Class
  Cardiovascular agent
  DG01456  Adrenergic receptor agonist
  DG01450  alpha-Adrenergic receptor agonist
  DG01449  alpha2-Adrenergic receptor agonist

This drug is Detomidine (INN).
KEGG drug D07795

Classification
  Drug groups > Cardiovascular agent > DG01456  Adrenergic receptor agonist > DG01450  alpha-Adrenergic receptor agonist > DG01449  alpha2-Adrenergic receptor agonist > DG01318  Detomidine
  Target-based classification of drugs > G Protein-coupled receptors > Rhodopsin family > Adrenaline > ADRA2

Comment
  Chemical structure group: DG01318

Cross-references
  CAS: 76631-46-4
  PubChem: 96024492
  ChEBI: 747608
  LigandBox: D07795
  J-GLOBAL: J126.300E
